A KEGG ortholog group

[Functional classification]
* KEGG Orthology (KO) > Not Included in Pathway or Brite > Unclassified: signaling and cellular processes > Cell motility

The ortholog described above: ancient ubiquitous protein 1
KEGG ortholog K19716
Symbol: AUP1

[Genes in model organisms]
* Homo sapiens (human): AUP1
* Mus musculus (house mouse): Aup1
* Caenorhabditis elegans (nematode): F44B9.5
* Rattus norvegicus (rat): Aup1
* Danio rerio (zebrafish): aup1

[References]
* Mueller B et al. SEL1L nucleates a protein complex required for dislocation of misfolded glycoproteins. Proc Natl Acad Sci U S A 105:12325-30 (2008) doi:10.1073/pnas.0805371105
